Transcription factor: MCM5 (minichromosome maintenance complex component 5)
Species: Homo sapiens
Database: OmniPath curated transcription factor targets

Targets, with the resources that list them (1):
- STAT1 (signal transducer and activator of transcription 1): TRRUST; PMID 11248027
